Left side:
- a 5'-end (N(7)-methyl 5'-triphosphoguanosine)-ribonucleoside-ribonucleotide in mRNA: GENERIC:17313; reactive part a 5'-(N(7)-methyl 5'-triphosphoguanosine)-ribonucleoside-ribonucleotide residue (CHEBI:172876)
- H2O [water]: CHEBI:15377; formula H2O, charge 0; SMILES O
Right side:
- a (N(7)-methyl 5'-triphosphoguanosine)-nucleoside [(N7-methyl 5'-triphosphoguanosine)-nucleoside(2−)]: CHEBI:172877; formula C16H23N5O17P3R, charge -2; SMILES *[C@@H]1O[C@H](COP(=O)([O-])OP(=O)([O-])OP(=O)([O-])OC[C@H]2O[C@@H](n3c[n+](C)c4c(=O)[nH]c(N)nc43)[C@H](O)[C@@H]2O)[C@@H](O)[C@H]1O
- a 5'-end phospho-ribonucleoside in mRNA: GENERIC:15692; reactive part 5'-end ribonucleotide residue (CHEBI:138282)
- H(+) [hydron]: CHEBI:15378; formula H, charge 1; SMILES [H+]
Reaction SMILES (left to right): *O[C@H]1[C@@H](O)[C@H](*)O[C@@H]1COP(=O)([O-])O[C@H]1[C@@H](O)[C@H](*)O[C@@H]1COP(=O)([O-])OP(=O)([O-])OP(=O)([O-])OC[C@H]1O[C@@H](N2C=[N+](C)C3=C2N=C(N)NC3=O)[C@H](O)[C@@H]1O.[H]O[H]>>*[C@@H]1O[C@H](COP(=O)([O-])OP(=O)([O-])OP(=O)([O-])OC[C@H]2O[C@@H](N3C=[N+](C)C4=C3N=C(N)NC4=O)[C@H](O)[C@@H]2O)[C@@H](O)[C@H]1O.*O[C@H]1[C@@H](O)[C@H](*)O[C@@H]1COP(=O)([O-])[O-].[H+]
Status: approved, chemically balanced.

Enzymes curated in Swiss-Prot (28 proteins, 26 organisms):
- Homo sapiens (Human): DXO, Decapping and exoribonuclease protein (O77932; physiological direction left-to-right; experimental; PMID:29601584)
- Kluyveromyces lactis (strain ATCC 8585 / CBS 2359 / DSM 70799 / NBRC 1267 / NRRL Y-1140 / WM37) (Yeast) (Candida sphaerica): RAI1, Decapping nuclease RAI1 (Q6CNF8; physiological direction left-to-right; by similarity); DXO1, Decapping and exoribonuclease protein 1 (Q6CPU0; physiological direction left-to-right; experimental; PMID:22961381)
- Mus musculus (Mouse): Dxo, Decapping and exoribonuclease protein (O70348; physiological direction left-to-right; experimental; PMID:23523372)
- Saccharomyces cerevisiae (strain ATCC 204508 / S288c) (Baker's yeast): RAI1, Decapping nuclease RAI1 (P53063; physiological direction left-to-right; experimental; PMID:20802481); DXO1, Decapping and exoribonuclease protein 1 (Q06349; physiological direction left-to-right; by similarity)
- Aspergillus fumigatus (strain ATCC MYA-4609 / CBS 101355 / FGSC A1100 / Af293) (Neosartorya fumigata): rai1, Decapping nuclease RAI1 (Q4WDK5; physiological direction left-to-right; by similarity)
- Aspergillus nidulans (strain FGSC A4 / ATCC 38163 / CBS 112.46 / NRRL 194 / M139) (Emericella nidulans): rai1, Decapping nuclease RAI1 (Q5AYW6; physiological direction left-to-right; by similarity)
- Bos taurus (Bovine): DXO, Decapping and exoribonuclease protein (Q5E9Y5; physiological direction left-to-right; by similarity)
- Caenorhabditis elegans: dom-3, Decapping nuclease dom-3 (Q10660; physiological direction left-to-right; by similarity)
- Candida albicans (strain SC5314 / ATCC MYA-2876) (Yeast): RAI1, Decapping nuclease RAI1 (Q5AAT0; physiological direction left-to-right; by similarity)
- Candida glabrata (strain ATCC 2001 / BCRC 20586 / JCM 3761 / NBRC 0622 / NRRL Y-65 / CBS 138) (Yeast) (Nakaseomyces glabratus): RAI1, Decapping nuclease RAI1 (Q6FWY5; physiological direction left-to-right; by similarity)
- Chaetomium globosum (strain ATCC 6205 / CBS 148.51 / DSM 1962 / NBRC 6347 / NRRL 1970) (Soil fungus): RAI1, Decapping nuclease RAI1 (Q2GXY3; physiological direction left-to-right; by similarity)
- Cryptococcus deneoformans (strain B-3501A) (Cryptococcus neoformans var. neoformans serotype D): RAI1, Decapping nuclease RAI1 (P0CN13; physiological direction left-to-right; by similarity)
- Cryptococcus deneoformans (strain JEC21 / ATCC MYA-565) (Cryptococcus neoformans var. neoformans serotype D): RAI1, Decapping nuclease RAI1 (P0CN12; physiological direction left-to-right; by similarity)
- Debaryomyces hansenii (strain ATCC 36239 / CBS 767 / BCRC 21394 / JCM 1990 / NBRC 0083 / IGC 2968) (Yeast) (Torulaspora hansenii): RAI1, Decapping nuclease RAI1 (Q6BLU6; physiological direction left-to-right; by similarity)
- Drosophila melanogaster (Fruit fly): Rai1, Decapping and exoribonuclease protein Rai1 (Q9VXA8; physiological direction left-to-right; by similarity)
- Eremothecium gossypii (strain ATCC 10895 / CBS 109.51 / FGSC 9923 / NRRL Y-1056) (Yeast) (Ashbya gossypii): RAI1, Decapping nuclease RAI1 (Q753P9; physiological direction left-to-right; by similarity)
- Gibberella zeae (strain ATCC MYA-4620 / CBS 123657 / FGSC 9075 / NRRL 31084 / PH-1) (Wheat head blight fungus) (Fusarium graminearum): RAI1, Decapping nuclease RAI1 (Q4I613; physiological direction left-to-right; by similarity)
- Lachancea thermotolerans (strain ATCC 56472 / CBS 6340 / NRRL Y-8284) (Yeast) (Kluyveromyces thermotolerans): RAI1, Decapping nuclease RAI1 (C5DLH0; physiological direction left-to-right; by similarity)
- Mycosarcoma maydis (Corn smut fungus) (Ustilago maydis): RAI1, Decapping nuclease RAI1 (Q4P1Q7; physiological direction left-to-right; by similarity)
- Neurospora crassa (strain ATCC 24698 / 74-OR23-1A / CBS 708.71 / DSM 1257 / FGSC 987): rai1, Decapping nuclease RAI1 (Q9HE87; physiological direction left-to-right; by similarity)
- Rattus norvegicus (Rat): Dxo, Decapping and exoribonuclease protein (Q6MG77; physiological direction left-to-right; by similarity)
- Scheffersomyces stipitis (strain ATCC 58785 / CBS 6054 / NBRC 10063 / NRRL Y-11545) (Yeast) (Pichia stipitis): RAI1, Decapping nuclease RAI1 (A3LNL5; physiological direction left-to-right; by similarity)
- Schizosaccharomyces pombe (strain 972 / ATCC 24843) (Fission yeast): din1, Decapping nuclease din1 (O13836; physiological direction left-to-right; by similarity)
- Vanderwaltozyma polyspora (strain ATCC 22028 / DSM 70294 / BCRC 21397 / CBS 2163 / NBRC 10782 / NRRL Y-8283 / UCD 57-17) (Kluyveromyces polysporus): RAI1, Decapping nuclease RAI1 (A7TS67; physiological direction left-to-right; by similarity)
- Xenopus laevis (African clawed frog): dxo, Decapping and exoribonuclease protein (Q5HZT0; physiological direction left-to-right; by similarity)
- Yarrowia lipolytica (strain CLIB 122 / E 150) (Yeast) (Candida lipolytica): RAI1, Decapping nuclease RAI1 (Q6C4A3; physiological direction left-to-right; by similarity)

Literature: PMID:20802481, PMID:3523372

These participants make up RHEA:66928: a 5'-end (N(7)-methyl 5'-triphosphoguanosine)-ribonucleoside-ribonucleotide in mRNA + H2O = a (N(7)-methyl 5'-triphosphoguanosine)-nucleoside + a 5'-end phospho-ribonucleoside in mRNA + H(+)
General form of 2 reaction(s):
- a 5'-end (N(7)-methyl 5'-triphosphoguanosine)-adenosine-phospho-ribonucleoside in mRNA + H2O = (N(7)-methyl 5'-triphospho-guanosine)-adenosine + a 5'-end phospho-ribonucleoside in mRNA + H(+) (RHEA:60884)
- a 5'-end (N(7)-methyl 5'-triphosphoguanosine)-guanosine-phospho-ribonucleoside in mRNA + H2O = (N(7)-methyl 5'-triphospho-guanosine)-guanosine + a 5'-end phospho-ribonucleoside in mRNA + H(+) (RHEA:60888)
